Pathway figure: Flow diagram illustrating the molecular methodology and frequency results of CRC cases diagnosed between 2011–2012
Paper: Microsatellite Instability assessment in Black South African Colorectal Cancer patients reveal an increased incidence of suspected Lynch syndrome. M. McCabe, et al. Sci Rep. 2019;9:15019. PMC6803663, F1
Possible Homo sapiens genes, matched automatically to the figure's text: MLH1, PMS2, MSH2, MSH6

Caption: Flow diagram illustrating the molecular methodology and frequency results of CRC cases diagnosed between 2011–2012. MSI CRC was found in 12% of CRC cases, with predominant MLH1 loss, however only 23% of deficient MLH1 cases harboured BRAFV600E mutations. These findings suggest a large proportion of SA MSI CRC patients could develop through a hereditary pathway.
